MNXR167471: reaction in the MetaNetX namespace

Reaction: a 1,2-diacyl-sn-glycerol + CoA = an acyl-CoA + a 1-acyl-sn-glycerol
Not balanced or not checked.
Compounds:
- a 1,2-diacyl-sn-glycerol (MNXM1108364; chebi:17815), C5H6O5*2, charge 0, SMILES [*]C(=O)OC[C@H](CO)OC([*])=O
- CoA (MNXM727276; chebi:57287), C21H32N7O16P3S, charge -4, SMILES CC(C)(COP(=O)([O-])OP(=O)([O-])OC[C@H]1O[C@@H](N2C=NC3=C2N=CN=C3N)[C@H](O)[C@@H]1OP(=O)([O-])[O-])[C@@H](O)C(=O)NCCC(=O)NCCS
- an acyl-CoA (MNXM729257; chebi:58342), C22H31N7O17P3S*, charge -4, SMILES [*]C(=O)SCCNC(=O)CCNC(=O)[C@H](O)C(C)(C)COP(=O)([O-])OP(=O)([O-])OC[C@H]1O[C@@H](N2C=NC3=C2N=CN=C3N)[C@H](O)[C@@H]1OP(=O)([O-])[O-]
- a 1-acyl-sn-glycerol (MNXM733606; chebi:64683), C4H7O4*, charge 0, SMILES [*]C(=O)OC[C@@H](O)CO

The same reaction in each source database:
- Rhea 38463: a 1-acyl-sn-glycerol + an acyl-CoA = a 1,2-diacyl-sn-glycerol + CoA
